MNXR159870: O-antigen group O:21 flippase

Reaction: Periplasmic O antigen group O:21 repeat unit on undecaprenyl diphosphate carrier (MNXM1094363) [side 1] = Periplasmic O antigen group O:21 repeat unit on undecaprenyl diphosphate carrier (MNXM1094363) [side 2]
Mass and charge balanced. Transport between compartments.
Compounds:
- Periplasmic O antigen group O:21 repeat unit on undecaprenyl diphosphate carrier (MNXM1094363; biggM:udcdpgalnac_b1_3_gal_a1_4_gal_b1_3_galnac_a1_3_glcnac)

The same reaction in each source database:
- BiGG OA21F (O-antigen group O:21 flippase): Periplasmic O antigen group O:21 repeat unit on undecaprenyl diphosphate carrier [periplasm] = Periplasmic O antigen group O:21 repeat unit on undecaprenyl diphosphate carrier [cytosol]
